SRM (Homo sapiens): relations recorded in Comparative Toxicogenomics Database
Gene-to-gene relations here were derived automatically, often by joining two papers through a shared chemical. They need not mean that one gene acts on the other.

SRM has its expression controlled by PIK3CA [PMID 20453058].
SRM is affected by (-)-demecolcine [PMID 23649840]; 14-Deoxy-11,12-didehydroandrographolide [PMID 22101062]; 17beta-estradiol [PMID 23019147, 31614463]; 2,3,7,8-tetrachlorodibenzodioxine [PMID 21215274, 21632981, 32109520]; 4,4'-sulfonyldiphenol [PMID 34186270]; Copper [PMID 20971185]; Enterolactone [PMID 19167446]; L-methionine [PMID 22138271]; Vincristine [PMID 23649840]; acrylamide [PMID 32763439]; afimoxifene [PMID 21233418]; all-trans-retinoic acid [PMID 12875902, 16604517, 33167477]; alpha phellandrene [PMID 25075043]; azoxystrobin [PMID 33512557]; beauvericin [PMID 29203277]; benzo[a]pyrene [PMID 22138271]; bisphenol A [PMID 25181051, 28505145, 29718440, 30816183, 30903817, 31601247 and 4 more]; caffeine [PMID 35688186]; calcitriol [PMID 12875902]; cisplatin [PMID 27594783]; cobalt dichloride [PMID 19320972, 22202117]; copper(II) sulfate [PMID 19549813]; coumestrol [PMID 19167446]; cyclophosphamide [PMID 16322899]; cyclosporin A [PMID 19770486, 20106945, 27989131].
SRM is affected by cypermethrin [PMID 32573024]; dicrotophos [PMID 28302478]; doxorubicin [PMID 16322899]; estrogen [PMID 21233418]; ethanol [PMID 20621659]; ethyl methanesulfonate [PMID 23649840]; genistein [PMID 23019147]; hydrogen peroxide [PMID 20044591]; ivermectin [PMID 32959892]; methotrexate [PMID 17400583]; methyl methanesulfonate [PMID 23649840]; nickel atom [PMID 24768652, 25583101]; silicon dioxide [PMID 25895662, 34973136]; sodium arsenite [PMID 20050688, 34032870, 36209798]; tebufenpyrad [PMID 33512557]; urethane [PMID 28818685]; valproic acid [PMID 23179753, 29154799, 35594946]; zinc dichloride [PMID 22202117].